OR11H12 (Homo sapiens): relations recorded in Comparative Toxicogenomics Database
This database curates links between chemicals and genes. Its gene-to-gene pairs are inferred by rule, often only because both genes are linked to the same chemical, so the cited papers may not show a direct effect.

OR11H12 is affected by CGP 52608 [PMID 28238834]; aflatoxin B1 [PMID 27153756]; benzo[a]pyrene [PMID 27901495]; cadmium atom [PMID 35301059]; folic acid [PMID 21867686]; malathion [PMID 37047231].
OR11H12 is in a complex with RORA.